Organism: Homo sapiens
Source: CollecTRI
Content: signed transcription factor to target gene interactions collected from curated and text-mined resources

Activated targets (20):
- KCNN2 (potassium calcium-activated channel subfamily N member 2): GEREDB; PMID 17396235
- SERPINE1 (serpin family E member 1): GEREDB; PMID 12113592, 12915681, 15921847, 19939912
- NPPA (natriuretic peptide A): GEREDB; PMID 19966502
- SGK1 (serum/glucocorticoid regulated kinase 1): ExTRI, GEREDB; PMID 12969137, 14614041, 16533503, 17200434, 24491541
- TNF (tumor necrosis factor): GEREDB; PMID 15157954
- EGFR (epidermal growth factor receptor): ExTRI, TRRUST; PMID 17311890, 17692454, 23821666
- IL6 (interleukin 6): GEREDB; PMID 15044365, 19939912
- RARRES2 (retinoic acid receptor responder 2): GEREDB; PMID 19939912
- LEP (leptin): GEREDB; PMID 19939912
- CDKN1A (cyclin dependent kinase inhibitor 1A): GEREDB; PMID 12969137
- PGF (placental growth factor): GEREDB; PMID 20921624
- ACE (angiotensin I converting enzyme): GEREDB; PMID 16179584
- CCR6 (C-C motif chemokine receptor 6): TRRUST; PMID 11751947
- FN1 (fibronectin 1): GEREDB; PMID 16876110
- CSN2 (casein beta): ExTRI, NTNU curated; PMID 10418993
- CCR5 (C-C motif chemokine receptor 5): TRRUST; PMID 11751947
- AGT (angiotensinogen): GEREDB; PMID 16179584
- CD40 (CD40 molecule): TRRUST; PMID 16179010
- GADD45A (growth arrest and DNA damage inducible alpha): GEREDB; PMID 12969137
- F13A1 (coagulation factor XIII A chain): GEREDB; PMID 18299485

Repressed targets (9):
- ATP1B1 (ATPase Na+/K+ transporting subunit beta 1): DoRothEA-A, GEREDB, HTRI, SIGNOR, TRRUST; PMID 10329476, 11216640, 9694812
- CABIN1 (calcineurin binding protein 1): TRRUST; PMID 22345406
- GAS6 (growth arrest specific 6): GEREDB; PMID 19564549
- HTR1A (5-hydroxytryptamine receptor 1A): ExTRI, GEREDB, NTNU curated, TFactS; PMID 11278286, 9191104, 9284345
- NOS3 (nitric oxide synthase 3): GEREDB; PMID 15199296, 17376767
- OCLN (occludin): GEREDB; PMID 20577123
- TJP1 (tight junction protein 1): GEREDB; PMID 20577123
- UCP1 (uncoupling protein 1): GEREDB; PMID 11254472
- UCP3 (uncoupling protein 3): GEREDB; PMID 11254472

Targets with no sign in the literature, counted as activated by default (27):
- TGFB1 (transforming growth factor beta 1): GEREDB; PMID 18036328, 20438710
- CCN2 (cellular communication network factor 2): ExTRI; PMID 22042038
- CALM1 (calmodulin 1): ExTRI; PMID 10945244
- BAX (BCL2 associated X, apoptosis regulator): ExTRI; PMID 10744634
- SCNN1G (sodium channel epithelial 1 subunit gamma): GEREDB; PMID 19275887
- ADRA1D (adrenoceptor alpha 1D): ExTRI; PMID 10718622
- UBE2I (ubiquitin conjugating enzyme E2 I): ExTRI; PMID 17105732
- FKBP5 (FKBP prolyl isomerase 5): ExTRI, NTNU curated; PMID 24491541
- PTGS2 (prostaglandin-endoperoxide synthase 2): GEREDB; PMID 15044365, 16960100
- SPP1 (secreted phosphoprotein 1): ExTRI; PMID 17546625
- NPPB (natriuretic peptide B): ExTRI; PMID 15081310
- LCN2 (lipocalin 2): TRRUST; PMID 22469622
- MLLT3 (MLLT3 super elongation complex subunit): ExTRI; PMID 24026182
- BCL2 (BCL2 apoptosis regulator): ExTRI; PMID 10744634
- SCNN1A (sodium channel epithelial 1 subunit alpha): ExTRI; PMID 19567370, 20054001, 24026182, 24062694
- INSR (insulin receptor): ExTRI; PMID 12767279, 8675013
- MPPED2 (metallophosphoesterase domain containing 2): ExTRI; PMID 23821666
- FAF1 (Fas associated factor 1): ExTRI; PMID 14978255
- DOT1L (DOT1 like histone lysine methyltransferase): ExTRI; PMID 20427473
- CKM (creatine kinase, M-type): ExTRI; PMID 21797989
- FGF2 (fibroblast growth factor 2): ExTRI, GEREDB; PMID 12853419
- SP1 (Sp1 transcription factor): ExTRI; PMID 10718920
- ADIPOQ (adiponectin, C1Q and collagen domain containing): GEREDB; PMID 18427128
- BDNF (brain derived neurotrophic factor): ExTRI, GEREDB; PMID 12853419, 16420279
- EDN1 (endothelin 1): ExTRI, NTNU curated; PMID 19638349
- RELA (RELA proto-oncogene, NF-kB subunit): ExTRI; PMID 10718920
- FGFR1 (fibroblast growth factor receptor 1): ExTRI; PMID 19433261

Transcription factor: NR3C2 (nuclear receptor subfamily 3 group C member 2)
